CNR2-CXCR4 complex
Homo sapiens, CORUM

CXCR4 and CB2 displayed a basal level interaction in untreated control cells. The association between CXCR4 and CB2 increased upon simultaneous stimulation with both the CXCR4 agonist SDF1 alpha and the CB2 agonist AM1241. Simultaneous, agonist-dependent activation of CXCR4 and CB2 resulted in reduced CXCR4-mediated expression of phosphorylated ERK1/2 and ultimately reduced cancer cell functions such as calcium mobilization and cellular chemotaxis (PMID: 26841863).

Functions: chemotaxis; G protein-coupled receptor signaling pathway; cannabinoid signaling pathway; chemokine-mediated signaling pathway; regulation of ERK1 and ERK2 cascade
Disease: The G-protein-coupled chemokine receptor CXCR4 generates signals that lead to cell migration, cell proliferation, and other survival mechanisms that result in the metastatic spread of primary tumor cells to distal organs. Given that treatment with cannabinoids has been shown to reduce invasiveness of cancer cells as well as CXCR4-mediated migration of immune cells, it is plausible that CXCR4 signaling can be silenced through a physical heterodimeric association with CB2, thereby inhibiting subsequent functions of CXCR4. Taken together, the data illustrate a mechanism by which the cannabinoid system can negatively modulate CXCR4 receptor function and perhaps tumor progression (PMID: 26841863).
Cell line: PC3 human prostate cancer cells; MDA-MB-231 human breast cancer cells
Purification: coimmunoprecipitation; proximity ligation assay
Reference: PMID 26841863

Subunits (2):
- CNR2 (cannabinoid receptor 2): Cannabinoid receptor 2
- CXCR4 (C-X-C motif chemokine receptor 4): C-X-C chemokine receptor type 4
